OAZ2: pathway-derived functional interactions
Reactome functional interaction network. Organism: Homo sapiens.

- OAZ2 is acted on by [catalysis] ADRM1, PSMA1, PSMA2, PSMA3, PSMA4, PSMA5, PSMA6, PSMA7, PSMB1, PSMB2, PSMB3, PSMB4, PSMB5, PSMB6, PSMB7, PSMC1, PSMC2, PSMC3, PSMC4, PSMC5, PSMC6, PSMD1, PSMD11, PSMD12, PSMD13, PSMD14, PSMD2, PSMD3, PSMD6, PSMD7, PSMD8, SEM1.
- OAZ2 is functionally linked, without direction, to [same complex, shared input] AZIN1, ODC1.